Igfbp5 (MGI:MGI:96440)
GO-CAM causal activity model. Organism: Mus musculus.

Annotated activities:
- Igfbp5 has fibronectin binding [direct assay: PMID 19236847]
- Igfbp5 has insulin-like growth factor binding; input Igf2 [physical interaction: PMID 14566968]
- Igfbp5 has insulin-like growth factor binding; input Igf1 [physical interaction: PMID 14566968]
- Igfbp5 acts causally upstream of or within regulation of cell growth [genetic interaction: PMID 16675541]
- Igfbp5 acts causally upstream of or within type B pancreatic cell proliferation (occurs in islets of Langerhans; acts on population of type B pancreatic cell) [genetic interaction: PMID 16675541]
- Igfbp5 acts causally upstream of or within negative regulation of osteoblast differentiation [genetic interaction: PMID 19208758]
- Igfbp5 acts causally upstream of or within glucose homeostasis [mutant phenotype: PMID 19897600]
- Igfbp5 acts causally upstream of or within regulation of growth [genetic interaction: PMID 16675541]
- Igfbp5 acts causally upstream of or within positive regulation of insulin-like growth factor receptor signaling pathway [genetic interaction: PMID 16675541]
- Igfbp5 acts causally upstream of or within mammary gland involution [mutant phenotype: PMID 17255210]
- Igfbp5 acts causally upstream of or within striated muscle cell differentiation [genetic interaction: PMID 18762576]
- Igfbp5 acts causally upstream of or within negative regulation of insulin-like growth factor receptor signaling pathway [mutant phenotype: PMID 16024235]
- Igfbp5 acts causally upstream of or within hair follicle morphogenesis [mutant phenotype: PMID 16024235]
- Igfbp5 acts causally upstream of or within positive regulation of phosphatidylinositol 3-kinase/protein kinase B signal transduction [mutant phenotype: PMID 18762576]
Other statements:
- Igfbp5 (part of insulin-like growth factor binding protein complex) [curator inference: PMID 14680841]